a 1-arachidonoyl-2-acyl-sn-glycero-3-phosphocholine (cpd43660) in ModelSEED biochemistry

formula C29H49NO8PR, charge 0; SMILES *C(=O)O[C@H](COC(=O)CCC/C=C\C/C=C\C/C=C\C/C=C\CCCCC)COP(=O)([O-])OCC[N+](C)(C)C

Synonyms: a 1-arachidonoyl-2-acyl-phosphatidylcholine

MetaCyc 1-arachidonoyl-PC

Formed in:
- CDPcholine + a 1-arachidonoyl-2-acyl-sn-glycerol <=> CMP + H+ + a 1-arachidonoyl-2-acyl-sn-glycero-3-phosphocholine (rxn58459)
Consumed in:
- Alkyl-enyl-acyl-gly-P-EtOH-amines + a 1-arachidonoyl-2-acyl-sn-glycero-3-phosphocholine <=> H+ + 2-Acylglycero-Phosphocholines + an N-(arachidonoyl)ethanolamine plasmalogen (rxn59699)
- L-1-PHOSPHATIDYL-ETHANOLAMINE + a 1-arachidonoyl-2-acyl-sn-glycero-3-phosphocholine <=> H+ + 2-Acylglycero-Phosphocholines + an N-arachidonoyl-phosphatidylethanolamine (rxn60018)